Organism: Homo sapiens

Regulation collected from pathway and interaction resources:
- AR (Androgen receptor) regulates transcription of [this gene product] [HTRIdb; PMID 20610535]
- FOXP3 (Forkhead box protein P3) regulates transcription of [this gene product] [HTRIdb; PMID 20554955]

Intercellular roles and location: intracellular intercellular related

Target: SRGAP2B
Identifier: P0DMP2
Protein name: SLIT-ROBO Rho GTPase-activating protein 2B